MNXR156687: Exchange of ArgArgMet

Reaction: Arginyl-Arginyl-Metheonine [side 1] = Arginyl-Arginyl-Metheonine [side 2]
Mass and charge balanced. Transport between compartments.
Compounds:
- Arginyl-Arginyl-Metheonine (MNXM744622; biggM:argargmet), C17H37N9O4S, charge 2, SMILES CSCC[C@@H](NC(=O)[C@H](CCCNC(N)=[NH2+])NC(=O)[C@H](N)CCCNC(N)=[NH2+])C(=O)O

The same reaction in each source database:
- BiGG EX_argargmet_e (Exchange of ArgArgMet): Arginyl-Arginyl-Metheonine [model boundary] = Arginyl-Arginyl-Metheonine [extracellular]
